MNXR201087: reaction in the MetaNetX namespace

Reaction: GTP + ATP = pppA(2'-5')pG + diphosphate
Mass and charge balanced.
Compounds:
- GTP (MNXM1103553; chebi:37565), C10H12N5O14P3, charge -4, SMILES NC1=NC2=C(N=CN2[C@@H]2O[C@H](COP(=O)([O-])OP(=O)([O-])OP(=O)([O-])[O-])[C@@H](O)[C@H]2O)C(=O)N1
- ATP (MNXM3; chebi:30616), C10H12N5O13P3, charge -4, SMILES NC1=NC=NC2=C1N=CN2[C@@H]1O[C@H](COP(=O)([O-])OP(=O)([O-])OP(=O)([O-])[O-])[C@@H](O)[C@H]1O
- pppA(2'-5')pG (MNXM1129766; chebi:177335), C20H23N10O20P4, charge -5, SMILES NC1=NC2=C(N=CN2[C@@H]2O[C@H](COP(=O)([O-])O[C@@H]3[C@H](O)[C@@H](COP(=O)([O-])OP(=O)([O-])OP(=O)([O-])[O-])O[C@H]3N3C=NC4=C(N)N=CN=C43)[C@@H](O)[C@H]2O)C(=O)N1
- diphosphate (MNXM11; chebi:33019), HO7P2, charge -3, SMILES [H]OP(=O)([O-])OP(=O)([O-])[O-]

The same reaction in each source database:
- Rhea 68348: GTP + ATP = pppA(2'-5')pG + diphosphate
